TGF-beta receptor type-1
KEGG ortholog K04674
Symbol: TGFBR1, ALK5
EC: 2.7.11.30

## Pathways
MAPK signaling pathway (map04010)
Cytokine-cytokine receptor interaction (map04060)
FoxO signaling pathway (map04068)
Endocytosis (map04144)
Cellular senescence (map04218)
TGF-beta signaling pathway (map04350)
Apelin signaling pathway (map04371)
Osteoclast differentiation (map04380)
Hippo signaling pathway (map04390)
Adherens junction (map04520)
Th17 cell differentiation (map04659)
Relaxin signaling pathway (map04926)
AGE-RAGE signaling pathway in diabetic complications (map04933)
Chagas disease (map05142)
Hepatitis B (map05161)
Human T-cell leukemia virus 1 infection (map05166)
Pathways in cancer (map05200)
Colorectal cancer (map05210)
Pancreatic cancer (map05212)
Chronic myeloid leukemia (map05220)
Hepatocellular carcinoma (map05225)
Gastric cancer (map05226)
Diabetic cardiomyopathy (map05415)

## Diseases
Gastric cancer (H00018)
Loeys-Dietz syndrome (H00800)
Familial thoracic aortic aneurysm and dissection (H00801)

## Functional classification
KEGG Orthology (KO) > Brite Hierarchies > Protein families: metabolism > Protein kinases
Enzymes > 2. Transferases > 2.7  Transferring phosphorus-containing groups > 2.7.11  Protein-serine/threonine kinases > 2.7.11.30  receptor protein serine/threonine kinase
Protein kinases > Receptor serine/threonine kinases (RSTK): TKL group > TGFBR1 family [OT]

## Genes in model organisms
Homo sapiens (human): TGFBR1
Mus musculus (house mouse): Tgfbr1
Drosophila melanogaster (fruit fly): babo
Rattus norvegicus (rat): Tgfbr1
Danio rerio (zebrafish): tgfbr1a, tgfbr1b

## Cross-references
GO: 0005025

## References
Franzen P et al. Cloning of a TGF beta type I receptor that forms a heteromeric complex with the TGF beta type II receptor. Cell 75:681-92 (1993) PMID:8242743
